POU2F2
Organism: Homo sapiens

Complexes listed under this subunit:
POU2F2 x4 [PDB; PDB:9dzm]
OCT2-TLE4 complex: POU2F2, TLE4 [CORUM, Compleat; PMID 16103132]